ANO1 (Homo sapiens): relations recorded in Comparative Toxicogenomics Database
Pathway Commons computed the links between genes from records about chemicals. Many just mean that two genes share a chemical or a treatment in the cited papers.

ANO1 has its expression controlled by ESR2; TGFB1 [PMID 30165855].
ANO1 is affected by 1,1,1-Trichloro-2-(o-chlorophenyl)-2-(p-chlorophenyl)ethane [PMID 19371625]; 17alpha-ethynylestradiol [PMID 18936297]; 17beta-estradiol [PMID 20404318, 23019147, 30165855]; 4,4'-sulfonyldiphenol [PMID 34831106]; 9-phenanthrol [PMID 25573456]; Aflatoxin B2 alpha [PMID 30157460]; Arsenic [PMID 21291286]; CGP 52608 [PMID 28238834]; Ca ++ [PMID 25573456]; N(alpha)-methyl-L-tryptophan [PMID 31054353]; N-Nitrosopyrrolidine [PMID 32234424]; O-methyleugenol [PMID 32234424]; Resveratrol [PMID 19371625]; aflatoxin B1 [PMID 27153756, 30157460, 32234424]; all-trans-retinoic acid [PMID 23830798]; amosite asbestos [PMID 29626692]; benzo[a]pyrene [PMID 22316170, 27901495, 30157460, 32234424]; benzo[e]pyrene [PMID 30157460]; bisphenol A [PMID 19371625, 23019147, 31230753, 32156529, 34831106]; bisphenol F [PMID 30951980, 34831106]; copper(II) sulfate [PMID 19549813]; crocidolite asbestos [PMID 29626692]; cyclosporin A [PMID 27989131]; diethylstilbestrol [PMID 19371625]; doxorubicin [PMID 29803840].
ANO1 is affected by folic acid [PMID 21867686]; fulvestrant [PMID 31601247, 34831106]; genistein [PMID 19371625, 23019147, 26865667]; lead(0) [PMID 31636367]; methapyrilene [PMID 30157460]; nimodipine [PMID 33872679]; silicon dioxide [PMID 25895662]; sodium arsenite [PMID 28589171, 29301061, 37682722]; triclosan [PMID 30510588]; valproic acid [PMID 25979313, 29154799]; zearalenone [PMID 19371625].
ANO1 is in a complex with RORA.